JWS Online model banks1


Immuno-modulatory strategies for reduction of HIV reservoir cells.

  • HT Banks
  • Kevin B Flores
  • Shuhua Hu
  • Eric Rosenberg
  • Maria Buzon
  • Xu Yu
  • Matthias Lichterfeld
J. Theor. Biol. 2015; 372 : 146-158
Abstract
Antiretroviral therapy is able to suppress the viral load to below the detection limit, but it is not able to eradicate HIV reservoirs. Thus, there is a critical need for a novel treatment to eradicate (or reduce) the reservoir in order to eliminate the need for a lifelong adherence to antiretroviral therapy, which is expensive and potentially toxic. In this paper, we investigate the possible pharmacological strategies or combinations of strategies that may be beneficial to reduce or possibly eradicate the latent reservoir. We do this via studies with a validated mathematical model, where the parameter values are obtained with newly acquired clinical data for HIV patients. Our findings indicate that the strategy of reactivating the reservoir combined with enhancement of the killing rate of HIV-specific CD8+ T cells is able to eradicate the reservoir. In addition, our analysis shows that a targeted suppression of the immune system is also a possible strategy to eradicate the reservoir.

Compartments (id, dimensions, size)
default 1.0
Species (id, initial quantity, compartment)
E1 0.0682 default
E2 0.691 default
T1 79.5 default
T2 289.0 default
Tstar1 58.2 default
Tstar2 0.0654 default
Ttot 426.7654 default
VI 150000.0 default
VNI 3570.0 default

Reactions (id, equation, then rate law)
v1 T1 + Ttot = ∅

d1*T1
v10 ∅ = Tstar1 + Ttot

(aTS*pT*Tstar2*VI)/(KV + VI)
v11 ∅ = Tstar1 + Ttot

aAS*pT*Tstar2
v12 ∅ = T2 + Ttot

(KS*lambdaT)/(KS + VI)
v13 ∅ = T2 + Ttot

gammaT*T1
v14 T2 + Ttot = ∅

d2*T2
v15 T2 = Tstar2

k2*T2*VI
v16 Tstar2 = T2

f*k2*zeta1*T2*VI
v17 T2 + Ttot = ∅

(aT*T2*VI)/(KV + VI)
v18 T2 + Ttot = ∅

aA*T2
v19 Tstar2 + Ttot = ∅

d2*Tstar2
v2 T1 = Tstar1

k1*T1*VI
v20 Tstar2 + Ttot = ∅

(aTS*Tstar2*VI)/(KV + VI)
v21 Tstar2 + Ttot = ∅

aAS*Tstar2
v22 ∅ = VI

1000*delta*NT*Tstar1
v23 VI = VNI

1000*delta*NT*zeta2*Tstar1
v24 VI = ∅

c*VI
v25 VI = ∅

1000*k1*rho1*T1*VI
v26 ∅ = VI

1000*k1*rho1*zeta1*T1*VI
v27 VI = ∅

1000*k2*rho2*T2*VI
v28 ∅ = VI

1000*f*k2*rho2*zeta1*T2*VI
v29 VNI = ∅

c*VNI
v3 Tstar1 = T1

k1*zeta1*T1*VI
v30 ∅ = E1

lambdaE
v31 ∅ = E1

(bE1*E1*Tstar1)/(Kb1 + Tstar1)
v32 E1 = ∅

(dE*E1*Tstar1)/(Kd + Tstar1)
v33 E1 = ∅

deltaE1*E1
v34 E1 = E2

(gammaE*E1*(T1 + Tstar1))/(Kgamma + T1 + Tstar1)
v35 ∅ = E1

(aE*pE*E2*VI)/(KV + VI)
v36 ∅ = E2

(bE2*Kb2*E2)/(Kb2 + E2)
v37 E2 = ∅

deltaE2*E2
v38 E2 = ∅

(aE*E2*VI)/(KV + VI)
v4 T1 + Ttot = ∅

gammaT*T1
v5 ∅ = T1 + Ttot

(aT*pT*T2*VI)/(KV + VI)
v6 ∅ = T1 + Ttot

aA*pT*T2
v7 Tstar1 + Ttot = ∅

delta*Tstar1
v8 Tstar1 + Ttot = ∅

m*E1*Tstar1
v9 Tstar1 = Tstar2

gammaTS*Tstar1

Global parameters

Id Value
KS 27900.0
KV 1060.0
Kb1 0.0249
Kb2 87.0
Kd 0.12
Kgamma 1.36
NT 11.7
aA 0.00407
aAS 0.0000958
aE 0.0168
aT 0.00985
aTS 0.000449
bE1 0.0693
bE2 0.0061
c 12.7
d1 0.0912
d2 0.0031
dE 0.0472
delta 0.171
deltaE1 0.0597
deltaE2 0.00145
f 0.507
gammaE 0.000689
gammaT 0.000646
gammaTS 0.00000798
k1 0.00000797
k2 0.0000000105
lambdaE 0.000488
lambdaT 8.66
m 1.1
pE 0.395
pT 9.85
rho1 1.0
rho2 1.0
viruscopiesperml
zeta1 0.524
zeta2 0.16

Local parameters

Id Value Reaction

Assignment rules

viruscopiesperml = VNI + VI

Rate rules

Algebraic rules

Trigger Assignments